Category: Experimental Hepatoma
Organism: Homo sapiens
Source: DisGeNet, disease

Members (59):
AFP, ALAS2, APOA4, APOC2, ATP7A, ATP7B, BAK1, BBC3, BCL2, BCL2L1, CCND1, CCNDBP1, CD63, CDH1, CP, CTNNB1, CXCL9, CYP1A2, CYP2E1, ENO2, F12, FOXM1, GJB1, GLUL, GRP, GSTP1, HGF, HRAS, IL6, JAK2, KDR, KRAS, MAPK1, MAPK3, MET, MFGE8, MPEG1, MYC, NR1I3, PML, PPAT, PRDX1, RB1, RGN, RRAS2, SLC31A1, SOCS1, SOX4, SPP1, SQLE
STAT3, TEK, TGFA, TGFB1, TK1, TNF, TNFRSF10B, TP53, TSC22D1